resveratrol degradation (MetaCyc pathway; reactions matched in BKMS-react)

-  (EC 1.13.11): trans-resveratrol + dioxygen = 3,4-dihydroxybenzaldehyde + 4-hydroxybenzaldehyde
   note: natural substrates
   ids: MetaCyc RXN-11899
Gene names in square brackets are Swiss-Prot proteins with that EC number.